ccdc78 (ZFIN:ZDB-GENE-060301-1)
GO-CAM causal activity model. Organism: Danio rerio.

Annotated activities:
- ccdc78 acts causally upstream of or within skeletal muscle fiber development [mutant phenotype: PMID 22818856]